MNXR96178: UDP-GlcNAc:betaGal beta-1,3-N-acetylglucosaminyltransferase 3, Golgi apparatus

Reaction: UDP + I-antigen = UDP-alpha-D-galactose + nLc5Cer
Not balanced or not checked.

The same reaction in each source database:
- BiGG B3GNT312g_cho (UDP-GlcNAc:betaGal beta-1,3-N-acetylglucosaminyltransferase 3, Golgi apparatus): H+ + UDP C9H11N2O12P2 + I-antigen = UDPgalactose + NLc5Cer
